EC 2.3.3.10: hydroxymethylglutaryl-CoA synthase (BRENDA) (part 1 of 5)
Reaction: acetyl-CoA + H2O + acetoacetyl-CoA = (S)-3-hydroxy-3-methylglutaryl-CoA + CoA
Class: Transferases > Acyltransferases > Acyl groups converted into alkyl groups on transfer
Synonyms: (S)-3-hydroxy-3-methylglutaryl-CoA acetoacetyl-CoA-lyase (CoA-acetylating), 3-hydroxy-3-methylglutaryl CoA synthase, 3-hydroxy-3-methylglutaryl CoA synthase I, 3-hydroxy-3-methylglutaryl CoA synthetase, 3-hydroxy-3-methylglutaryl coenzyme A synthase, 3-hydroxy-3-methylglutaryl coenzyme A synthetase, 3-hydroxy-3-methylglutaryl-CoA synthase, 3-hydroxy-3-methylglutaryl-CoA synthase 1, 3-hydroxy-3-methylglutaryl-CoA synthase 2, 3-hydroxy-3-methylglutaryl-coenzyme A synthase, 3-hydroxy-3-methylglutaryl_coenzyme A synthase, 3-hydroxyl-3-methyl-glutaryl-CoA synthase, acetoacetyl coenzyme A transacetase, beta-hydroxy-beta-methylglutaryl-CoA synthase, BjHMGS1, BjHMGS2, BjHMGS3, BjHMGS4, EC 4.1.3.5, HGMS, HMG-CoA, HMG-CoA synthase, HMG-CoA synthase 1, HMG-CoS synthase, HMGCS, HMGCS1, HMGCS2, HMGS, HMGS1, HMGS2, hydroxymethylglutaryl CoA synthase 2, hydroxymethylglutaryl CoA synthetase, hydroxymethylglutaryl coenzyme A synthase, hydroxymethylglutaryl coenzyme A-condensing enzyme, hydroxymethylglutaryl-CoA synthase, hydroxymethylglutaryl-coenzyme A synthase, mvaS
BRENDA pathways: acetate fermentation; acetyl CoA biosynthesis; mevalonate metabolism
KEGG pathways: Biosynthesis of secondary metabolites; Butanoate metabolism; Pyruvate metabolism; Terpenoid backbone biosynthesis; Valine, leucine and isoleucine degradation
MetaCyc pathways: apratoxin A biosynthesis; curacin A biosynthesis; ferrichrome A biosynthesis; isoprene biosynthesis II (engineered); ketogenesis; mevalonate pathway I (eukaryotes and bacteria); mevalonate pathway II (haloarchaea); mevalonate pathway III (Thermoplasma); mevalonate pathway IV (archaea)

Protein:
- Saccharomyces cerevisiae, Gallus gallus, Arabidopsis thaliana, Catharanthus roseus, Diploptera punctata, Locusta migratoria, Methanothermobacter thermautotrophicus, Borreliella burgdorferi, Enterococcus faecalis, Staphylococcus aureus, Staphylococcus epidermidis, Staphylococcus haemolyticus, Streptococcus pneumoniae, Streptococcus pyogenes, Streptomyces sp., Rattus norvegicus, Sus scrofa, Brassica juncea, Cricetinae, Hevea brasiliensis, Homo sapiens, no activity in Streptomyces albus, Vitis vinifera x Vitis riparia, Vitis vinifera x Vitis vinifera, Melampsora larici-populina, Mesocricetus auratus, Populus trichocarpa x Populus deltoides, Pyrococcus furiosus, Gossypium hirsutum [Clinkenbeard 1975a, Miziorko 1975, Page 1978, Lowe 1985a, Montamat 1995, Misra 1996, Cabano 1997, Chun 2000a, Chun 2000b, Sutherlin 2002, Hegardt 1999, Nagegowda 2004, Madsen 1999, Tomoda 2004, Campobasso 2004, Alex 2000, Sirinupong 2005, Steussy 2005, Steussy 2006, Pojer 2006, Castro 2007, Liu 2008, Andrew Skaff 2010, Okamura 2010, Battilana 2009]
- further papers [Puisac 2012, Wang 2012, Liao 2014a, Tachibana 1998, Liu 2019]
- BjHMGS1; Brassica juncea BjHMGS1 [Nagegowda 2005]
- BjHMGS1; BjHMGS2; BjHMGS3; BjHMGS4; Brassica juncea [Nagegowda 2005]
- BjHMGS2; Brassica juncea BjHMGS2 [Nagegowda 2005]
- BjHMGS3; Brassica juncea BjHMGS3 [Nagegowda 2005]
- BjHMGS4; Brassica juncea BjHMGS4 [Nagegowda 2005]
- HeLa cells; Homo sapiens [Greenspan 1987]
- HepG2 cells; Homo sapiens [Scharnagl 1995]
- Sprague-Dawley; Rattus norvegicus Sprague-Dawley, Rattus norvegicus [Menahan 1981, Barrero 2001]
- avian; Gallus gallus [Misra 1993, Misra 1996, Vinarov 2000, Sutherlin 2002, Misra 2003]
- baker's yeast; Saccharomyces cerevisiae [Middleton 1972a, Middleton 1972b, Cornforth 1974, Clinkenbeard 1975b, Middleton 1975, Cabano 1997]
- chicken; Gallus gallus [Allred 1973, Clinkenbeard 1975a, Reed 1975a, Reed 1975b, Page 1978, Lowe 1985a, Miziorko 1985, Greenspan 1987, Miziorko 1988, Rokosz 1994, Montamat 1995, Scharnagl 1995, Cabano 1997]
- chicken; avian; Gallus gallus [Menahan 1981, Misra 1995]
- chicken; white Leghorn cockerels; Gallus gallus [Clinkenbeard 1975b]
- chinese hamster; Cricetulus griseus [Greenspan 1987, Rokosz 1994, Montamat 1995, Scharnagl 1995]
- cockroach; Blattella germanica [Cabano 1997, Casals 2001, Sutherlin 2002]
- guinea pig; Cavia porcellus [Allred 1973]
- human; Homo sapiens [Rokosz 1994, Misra 1995, Montamat 1995, Misra 1996, Sutherlin 2002]
- hydroxymethylglutaryl-CoA synthase is transcriptionally regulated by isovalerate; Myxococcus xanthus [Bode 2006]
- isoform HMGCS2; Homo sapiens [Camarero 2006]
- mouse; Mus musculus [Greenspan 1993, Misra 1995, Misra 1996, Sutherlin 2002]
- ox; Bos taurus [Page 1978, Lowe 1985a, Lowe 1985b, Scharnagl 1995, Misra 1996, Cabano 1997, Sutherlin 2002]
- pig; Sus scrofa [Sutherlin 2002]
- pigeon; Columba livia [Clinkenbeard 1975b]
- piglet; Sus scrofa [Barrero 2001]
- radish; Raphanus sativus [Montamat 1995]
- rat; Rattus norvegicus [Allred 1973, Cornforth 1974, Clinkenbeard 1975b, Reed 1975a, Greenspan 1987, Mayer 1990, Greenspan 1993, Misra 1993, Rokosz 1994, Misra 1995, Montamat 1995, Scharnagl 1995, Misra 1996, Sutherlin 2002]
- rat; Sprague-Dawley; Rattus norvegicus [Menahan 1981]
- syrian hamster, golden hamster; Mesocricetus auratus [Greenspan 1993, Scharnagl 1995, Misra 1996, Chun 2000a, Sutherlin 2002]
- turkey; Meleagris gallopavo [Clinkenbeard 1975b]
- A0A024R059; Homo sapiens [Liao 2014a]
- A0A061G5Y3; Theobroma cacao [Chang 2015]
- A0A088SG34, A0A0S3J3P1, A0A0S3J3P6, HbHMGS1 (A9ZMZ6); Hevea brasiliensis [Uthup 2016]
- A0A0C5ACA9; Tripterygium wilfordii [Liu 2014]
- A0A140GL76; Chamaemelum nobile [Cheng 2016]
- A0A140GL77; Matricaria chamomilla [Tao 2016]
- A0A2L0ARV1; Ginkgo biloba [Meng 2018]
- A0A384E143; Methanothermococcus thermolithotrophicus, Methanothermococcus thermolithotrophicus DSM 2095 [Voegeli 2018]
- A0A6B9XY58; Litsea cubeba [Wu 2020]
- B3GDB1; Camptotheca acuminata [Liao 2014a, Kai 2013]
- B9RC08; Ricinus communis [Chang 2015]
- BB_0683 (O51626); Borreliella burgdorferi [Chun 2000a, Chun 2000b]
- D2DS62; Salvia miltiorrhiza [Liao 2014a]
- ERG13 (P54839) (ERG13 (P54839): baker's yeast); Saccharomyces cerevisiae [Chun 2000a]
- F8QQQ9; Panax ginseng [Chang 2015]
- H9CTV3; Camellia sinensis [Chang 2015]
- hcs1 (P54874); Schizosaccharomyces pombe [Chun 2000a, Chun 2000b]
- HMG-S (Q5EE42); Ips pini [Bearfield 2006]
- hmgB (D4GWR6); Haloferax volcanii, Haloferax volcanii DSM 3757 [VanNice 2013]
- HMGCS-2 (P54870), HMGCS-1 (P54961) (HMGCS-2 (P54870): cockroach, cytosolic isoform 2; HMGCS-1 (P54961): cockroach, cytosolic isoform 1); Blattella germanica [Misra 1995, Misra 1996, Chun 2000a, Chun 2000b]
- HMGCS1 (P13704) (chinese hamster, cytosolic isoform); Cricetulus griseus [Misra 1995, Chun 2000a]
- Hmgcs1 (P17425); Rattus norvegicus [Liao 2014a]
- Hmgcs1 (P17425), Hmgcs2 (P22791); Rattus norvegicus [Wang 2016]
- Hmgcs1 (P17425), Hmgcs2 (P22791) (Hmgcs1 (P17425): rat, cytosolic isoform; Hmgcs2 (P22791): rat, mitochondrial isoform); Rattus norvegicus [Chun 2000a]
- HMGCS1 (P23228); Gallus gallus [Liao 2014a]
- HMGCS1 (P23228) (avian; HMGCS1 (P23228): chicken, cytosolic isoform); Gallus gallus [Chun 2000a, Chun 2000b]
- HMGCS1 (Q01581); Homo sapiens [Zhao 2017]
- HMGCS2 (O02734); Sus scrofa [Liao 2014a]
- HMGCS2 (O02734) (pig, mitochondrial isoform); Sus scrofa [Chun 2000a, Chun 2000b]
- Hmgcs2 (P22791); Rattus norvegicus [Satoh 2013]
- Hmgcs2 (P22791) (rat, mitochondrial isoform); Rattus norvegicus [Chun 2000b]
- Hmgcs2 (P22791) (stroke-prone spontaneously hypertensive rats, SHRSPs, and their ancestral hypertensive but stroke-resistant spontaneously hypertensive rats, SHRs); Rattus norvegicus [Yi 2010]
- HMGCS2 (P54868) (human; HMGCS2 (P54868): human, mitochondrial isoform); Homo sapiens [Chun 2000b]
- HMGCS2 (P54868), HMGCS1 (Q01581) (HMGCS2 (P54868): isoform HMGCS2; HMGCS1 (Q01581): isoform HMGCS1); Homo sapiens [Shafqat 2010]
- HMGCS2 (P54868), HMGCS1 (Q01581) (human; HMGCS2 (P54868): human, mitochondrial isoform; HMGCS1 (Q01581): human, cytosolic isoform); Homo sapiens [Chun 2000a]
- Hmgcs2 (P54869); Mus musculus [Andringa 2008]
- Hmgcs2 (P54869) (mouse, mitochondrial isoform); Mus musculus [Chun 2000a, Chun 2000b]
- HMGS (A9LRT6); Solanum lycopersicum [Liao 2014a]
- HMGS (K7NBW5); Siraitia grosvenorii [Chang 2015]
- HMGS (P54873); Arabidopsis thaliana [Chun 2000a, Chun 2000b, Liao 2014a, Liao 2020]
- hmgs-1 (P54871); Caenorhabditis elegans [Chun 2000a]
- HMGS1 (D2WS91); Artemisia annua [Chang 2015]
- HMGS1 (Q944F8); Hevea brasiliensis [Wu 2018]
- HMGS1 (Q9M6U3); Brassica juncea [Liao 2014a, Liao 2014b, Liao 2018]
- HMGS2 (A4GKI2); Chara vulgaris [Chang 2015]
- I7FQY9; Picrorhiza kurrooa [Chang 2015]
- MTR_5g011040 (G7KER8); Medicago truncatula [Chang 2015]
- mvaS (Q1D4I1); Myxococcus xanthus, Myxococcus xanthus DK 1622 [Bock 2016]
- mvaS (Q9FD71); Enterococcus faecalis [Skaff 2012]
- P93773; Pinus sylvestris [Liao 2014a]
- P93773 (pine); Pinus sylvestris [Chun 2000a, Chun 2000b]
- Q693N8; Taxus x media [Liao 2014a]
- Q7ZWE2; Danio rerio [Mathews 2014]
- Q94ET0; Hevea brasiliensis [Liao 2014a]

Natural substrates and products:
- enzyme activity and mRNA levels are upregulated after 3-thia fatty acid treatment; Rattus norvegicus [Madsen 1999]
- hydroxymethylglutaryl-CoA synthase is involved in an alternative pathway for isovaleryl-coA synthesis; Myxococcus xanthus [Bode 2006]
- the natural variant (V227A) of peroxisome proliferator-activated receptor-alpha (PPARalpha) significantly attenuates PPARalpha-mediated transactivation of the cytochrome P450 4A6 and mitochondrial 3-hydroxy-3-methylglutaryl-CoA synthase (HMGCS2) genes in the presence of fibrate ligands; Homo sapiens [Liu 2008]
- acetyl-CoA + acetoacetyl-CoA + H2O -> (S)-3-hydroxy-3-methylglutaryl-CoA + CoA; Cavia porcellus, Rattus norvegicus, Saccharomyces cerevisiae, Gallus gallus, Bos taurus, Rattus norvegicus Sprague-Dawley, Cricetulus griseus, Homo sapiens, Mus musculus, Mesocricetus auratus, Blattella germanica, Raphanus sativus, Catharanthus roseus, Locusta migratoria, Diploptera punctata, Methanothermobacter thermautotrophicus, Arabidopsis thaliana, Borreliella burgdorferi, Caenorhabditis elegans, Pinus sylvestris, Schizosaccharomyces pombe, Sus scrofa, Staphylococcus aureus, Streptococcus pneumoniae, Streptococcus pyogenes, Staphylococcus epidermidis, Staphylococcus haemolyticus, Streptomyces sp. [Allred 1973, Cornforth 1974, Clinkenbeard 1975b, Middleton 1975, Miziorko 1975, Reed 1975a, Page 1978, Menahan 1981, Lowe 1985a, Lowe 1985b, Miziorko 1985, Greenspan 1987, Mayer 1990, Greenspan 1993, Misra 1993, Rokosz 1994, Misra 1995, Montamat 1995, Scharnagl 1995, Misra 1996, Cabano 1997, Chun 2000a, Chun 2000b, Barrero 2001, Sutherlin 2002]
- acetyl-CoA + acetoacetyl-CoA + H2O -> (S)-3-hydroxy-3-methylglutaryl-CoA + CoA (acetoacetate biosynthesis, 3-hydroxy-3-methylglutaryl-CoA pathway); Gallus gallus [Allred 1973]
- acetyl-CoA + acetoacetyl-CoA + H2O -> (S)-3-hydroxy-3-methylglutaryl-CoA + CoA (commited step in the pathways for isoprenoid, cholesterol and ketone body production, cytosolic isoform involved in isoprenoid/cholesterol biosynthesis); Gallus gallus [Misra 2003]
- acetyl-CoA + acetoacetyl-CoA + H2O -> (S)-3-hydroxy-3-methylglutaryl-CoA + CoA (enzyme involved in ketone body production, control of hepatic fatty acid oxidation, potential control point for ketogenesis); Gallus gallus [Menahan 1981]
- acetyl-CoA + acetoacetyl-CoA + H2O -> (S)-3-hydroxy-3-methylglutaryl-CoA + CoA (first committed step in isoprenoid biosynthesis); Rattus norvegicus [Greenspan 1987]
- acetyl-CoA + acetoacetyl-CoA + H2O -> (S)-3-hydroxy-3-methylglutaryl-CoA + CoA (key role in synthesis of various sterols and isoprenoids); Arabidopsis thaliana [Montamat 1995]
- acetyl-CoA + acetoacetyl-CoA + H2O -> (S)-3-hydroxy-3-methylglutaryl-CoA + CoA (major cytoplasmic synthase, synthase II is implicated in cholesterol synthesis); Rattus norvegicus [Clinkenbeard 1975b]
- acetyl-CoA + acetoacetyl-CoA + H2O -> (S)-3-hydroxy-3-methylglutaryl-CoA + CoA (mevalonate pathway); Blattella germanica [Casals 2001]
- acetyl-CoA + acetoacetyl-CoA + H2O -> (S)-3-hydroxy-3-methylglutaryl-CoA + CoA (mitochondrial enzyme is involved in the synthesis of acetoacetate, cytoplasmic enzyme in that of mevalonate); Gallus gallus [Page 1978]
- acetyl-CoA + acetoacetyl-CoA + H2O -> (S)-3-hydroxy-3-methylglutaryl-CoA + CoA (mitochondrial enzyme of liver functions in ketogenesis, its cytoplasmic counterpart participates in cholesterogenesis); Gallus gallus, Meleagris gallopavo, Columba livia [Clinkenbeard 1975b, Reed 1975a]
- acetyl-CoA + acetoacetyl-CoA + H2O -> (S)-3-hydroxy-3-methylglutaryl-CoA + CoA (pathway of ketogenesis in the mitochondria, mevalonate synthesis in the cytoplasm); Bos taurus [Lowe 1985a]
- acetyl-CoA + acetoacetyl-CoA + H2O -> (S)-3-hydroxy-3-methylglutaryl-CoA + CoA (potentially favorable position for the regulation of hepatic ketogenesis); Gallus gallus [Reed 1975b]
- acetyl-CoA + acetoacetyl-CoA + H2O -> (S)-3-hydroxy-3-methylglutaryl-CoA + CoA (produces a key intermediate in steroidogenic and ketogenic metabolic pathways); Gallus gallus [Misra 1995, Vinarov 2000]
- acetyl-CoA + acetoacetyl-CoA + H2O -> (S)-3-hydroxy-3-methylglutaryl-CoA + CoA (regulation of isoprenoid synthesis and metabolism); Blattella germanica [Cabano 1997]
- acetyl-CoA + acetoacetyl-CoA + H2O -> (S)-3-hydroxy-3-methylglutaryl-CoA + CoA (second enzyme in the cytoplasmic mevalonate pathway of isoprenoid biosynthesis); Brassica juncea [Nagegowda 2004]
- acetyl-CoA + acetoacetyl-CoA + H2O -> (S)-3-hydroxy-3-methylglutaryl-CoA + CoA (synthesis of isoprenes and steroids); Saccharomyces cerevisiae [Middleton 1972b]
- acetyl-CoA + acetoacetyl-CoA + H2O -> (S)-3-hydroxy-3-methylglutaryl-CoA + CoA (the enzyme catalyzes the first committed step in the mevalonate pathway); Staphylococcus aureus [Campobasso 2004]
- acetyl-CoA + acetoacetyl-CoA + H2O -> (S)-3-hydroxy-3-methylglutaryl-CoA + CoA (the enzyme is down-regulated by abscisic acid, osmotic stress and dehydration); Brassica juncea [Alex 2000]
- acetyl-CoA + acetoacetyl-CoA + H2O => (S)-3-hydroxy-3-methylglutaryl-CoA + CoA; Saccharomyces cerevisiae, Gallus gallus, Homo sapiens, Sus scrofa [Clinkenbeard 1975a, Miziorko 1988, Sutherlin 2002]
- acetyl-CoA + acetoacetyl-CoA + H2O => (S)-3-hydroxy-3-methylglutaryl-CoA + CoA (cytosolic synthase catalyzes the second step of cholesterogenesis from acetyl-CoA); Gallus gallus [Clinkenbeard 1975a]
- acetyl-CoA + acetoacetyl-CoA + H2O => (S)-3-hydroxy-3-methylglutaryl-CoA + CoA (isopentenyl diphosphate biosynthesis); Enterococcus faecalis [Sutherlin 2002]
- acetyl-CoA + acetoacetyl-CoA + H2O => (S)-3-hydroxy-3-methylglutaryl-CoA + CoA (key intermediate in cholesterogenic and ketogenic pathways, cholesterogenic isoform in cytosol, ketogenic isoform in mitochondria, committed step for both pathways); Gallus gallus, Homo sapiens, Saccharomyces cerevisiae [Chun 2000a]
- acetyl-CoA + acetoacetyl-CoA + H2O => (S)-3-hydroxy-3-methylglutaryl-CoA + CoA (mitochondrial enzyme of liver functions in ketogenesis, its cytoplasmic counterpart participates in cholesterogenesis); Gallus gallus [Clinkenbeard 1975a]
- acetyl-CoA + acetoacetyl-CoA + H2O => (S)-3-hydroxy-3-methylglutaryl-CoA + CoA (pathway converting acetyl-CoA to ketone bodies); Sus scrofa [Barrero 2001]
- acetyl-CoA + acetoacetyl-CoA + H2O => (S)-3-hydroxy-3-methylglutaryl-CoA + CoA (synthesis of isoprenes and steroids); Saccharomyces cerevisiae [Middleton 1972a]
- acetyl-CoA + H2O + acetoacetyl-CoA -> (S)-3-hydroxy-3-methylglutaryl-CoA + CoA; Rattus norvegicus, Picrorhiza kurrooa, Theobroma cacao, Siraitia grosvenorii, Artemisia annua, Chara vulgaris, Ricinus communis, Camellia sinensis, Panax ginseng, Medicago truncatula, Danio rerio, Tripterygium wilfordii, Mesocricetus auratus, Catharanthus roseus, Arabidopsis thaliana, Gallus gallus, Pinus sylvestris, Sus scrofa, Populus trichocarpa x Populus deltoides, Brassica juncea, Taxus x media, Solanum lycopersicum, Salvia miltiorrhiza, Camptotheca acuminata, Hevea brasiliensis, Homo sapiens, Melampsora larici-populina, Gossypium hirsutum, Chamaemelum nobile [Yi 2010, Satoh 2013, Chang 2015, Mathews 2014, Liu 2014, Liao 2014a, Liao 2014b, Kai 2013, Liu 2019, Cheng 2016]
- acetyl-CoA + H2O + acetoacetyl-CoA -> (S)-3-hydroxy-3-methylglutaryl-CoA + CoA (first committed enzyme in the mevalonate pathway. The enzyme plays an important role in the biosynthesis of the sesquiterpene, which is the main constituent of essential oil in Matricaria chamomilla); Matricaria chamomilla [Tao 2016]
- acetyl-CoA + H2O + acetoacetyl-CoA -> (S)-3-hydroxy-3-methylglutaryl-CoA + CoA (the enzyme catalyzes a reaction in the mevalonate pathway); Methanothermococcus thermolithotrophicus, Methanothermococcus thermolithotrophicus DSM 2095 [Voegeli 2018]
- acetyl-CoA + H2O + acetoacetyl-CoA -> (S)-3-hydroxy-3-methylglutaryl-CoA + CoA (the enzyme is implicated in latex metabolism); Hevea brasiliensis [Wu 2018]
- acetyl-CoA + H2O + acetoacetyl-CoA -> (S)-3-hydroxy-3-methylglutaryl-CoA + CoA (the enzyme is involved in the mevalonate pathway. Archaea are characterized by cell membrane lipids that contain, as a major component, polyisoprenoids in ether linkages to glycerol rather than the ester-linked fatty acids that characterize membranes of other organisms. Archaeal polyisoprenoids derive from isopentenyl 5-diphosphate produced by enzymes of the mevalonate pathway); Haloferax volcanii, Haloferax volcanii DSM 3757 [VanNice 2013]
- acetyl-CoA + H2O + acetoacetyl-CoA => (S)-3-hydroxy-3-methylglutaryl-CoA + CoA; Homo sapiens, Mus musculus [Andrew Skaff 2010, Andringa 2008]

References:
[Middleton 1972a] Middleton, B. The kinetic mechanism of 3-hydroxy-3-methylglutaryl-coenzyme a synthase from baker's yeast (1972), Biochem. J., 126, 35-47.
[Middleton 1972b] Middleton, B.; Tubbs, P.K. The purification and some properties of 3-hydroxy-3-methylglutaryl-coenzyme A synthase from baker's yeast (1972), Biochem. J., 126, 27-34.
[Allred 1973] Allred, J.B. Properties and subcellular distribution of enzymes required for acetoacetate biosynthesis in chicken liver (1973), Biochim. Biophys. Acta, 297, 22-30.
[Cornforth 1974] Cornforth, J.W.; Phillips, G.T. Substrate stereochemistry of 3-hydroxy-3-methylglutaryl-coenzyme A synthase (1974), Eur. J. Biochem., 42, 591-604.
[Clinkenbeard 1975a] Clinkenbeard, K.D.; Sugiyama, T.; Lane, M.D. Cytosolic 3-hydroxy-3-methylglutaryl-CoA synthase from chicken liver (1975), Methods Enzymol., 35 B, 160-167.
[Clinkenbeard 1975b] Clinkenbeard, K.D.; Sugiyama, T.; Reed, W.D.; Lane, M.D. Cyoplasmic 3-hydroxy-3-methylglutaryl coenzyme A synthase from liver (1975), J. Biol. Chem., 250, 3124-3135.
[Middleton 1975] Middleton, B.; Tubbs, P.K. 3-Hydroxy-3-methylglutaryl-CoA synthase from baker's yeast (1975), Methods Enzymol., 35 B, 173-177.
[Miziorko 1975] Miziorko, H.M.; Clinkenbeard, K.D.; Reed, W.D.; Lane, M.D. 3-Hydroxy-3-methylglutaryl coenzyme A synthase (1975), J. Biol. Chem., 250, 5768-5773.
[Reed 1975a] Reed, W.D.; Clinkenbeard, K.D.; Lane, M.D. Molecular and catalytic properties of mitochondrial (ketogenic) 3-hydroxy-3-methylglutaryl coenzyme A synthase of liver (1975), J. Biol. Chem., 250, 3117-3123.
[Reed 1975b] Reed, W.D.; Lane, M.D. Mitochondrial 3-hydroxy-3-methylglutaryl-CoA synthase from chicken liver (1975), Methods Enzymol., 35 B, 155-160.
[Page 1978] Page, M.A.; Tubbs, P.K. Some properties of 3-hydroxy-3-methylglutaryl-coenzyme A synthase from ox liver (1978), Biochem. J., 173, 925-928.
[Menahan 1981] Menahan, L.A.; Hron, W.T.; Hinkelman, D.G.; Miziorko, H.M. Interrelationships between 3-hydroxy-3-methylglutaryl-CoA synthase, aetoacetyl-CoA and ketogenesis (1981), Eur. J. Biochem., 119, 287-296.
[Lowe 1985a] Lowe, D.M.; Tubbs, P.K. 3-Hydroxy-3-methylglutaryl-coenzyme A synthase from ox liver (1985), Biochem. J., 227, 591-599.
[Lowe 1985b] Lowe, D.M.; Tubbs, P.K. Succinylation and inactivation of 3-hydroxy-3-methylglutaryl-CoA synthase by succinyl-CoA and its possible relevance to the control of ketogenesis (1985), Biochem. J., 232, 37-42.
[Miziorko 1985] Miziorko, H.M.; Behnke, C.E. Active-site directed inhibition of 3-hydroxy-3-methylglutaryl coenzyme A synthase by 3-chloropropionyl coenzyme A (1985), Biochemistry, 34, 3174-3179.
[Greenspan 1987] Greenspan, M.D.; Yudkovitz, J.B.; Lo, C.Y.L.; Chen, J.S.; Alberts, A.W.; Hunt, V.M.; Chang, M.N.; Yang, S.S.; Thompson, K.L.; Chiang, Y.C.P.; Chabala, J.C.; Monaghan, R.L.; Schwartz, R.L. Inhibition of hydroxymethylglutaryl-coenzyme A synthase by L659,699 (1987), Proc. Natl. Acad. Sci. USA, 84, 7488-7492.
[Miziorko 1988] Miziorko, H.M. 3-Hydroxy-3-methylglutaryl-CoA synthase from chicken liver (1988), Methods Enzymol., 110, 19-26.
[Mayer 1990] Mayer, R.J.; Louis-Flamberg, P.; Elliott, J.D.; Fisher, M.; Leber, J. Inhibition of 3-hydroxy-3-methylglutaryl coenzyme A synthase by antibiotic 1233A and other beta-lactones (1990), Biochem. Biophys. Res. Commun., 169, 610-616.
[Greenspan 1993] Greenspan, M.D.; Bull, H.B.; Yudkovitz, J.B.; Hanf, D.P.; Alberts, A.W. Inhibition of 3-hydroxy-3-methylglutaryl-CoA synthase and cholesterol biosynthesis by beta-lactone inhibitors and binding of these inhibitors to the enzyme (1993), Biochem. J., 289, 889-895.
[Misra 1993] Misra, I.; Narasimhan, C.; Miziorko, H.M. Avian 3-hydroxy-3-methylglutaryl-CoA synthase (1993), J. Biol. Chem., 268, 12129-12135.
[Rokosz 1994] Rokosz, L.L.; Boulton, D.A.; Butkiewicz, E.A.; Sanyal, G.; Cueto, M.A.; Lachance, P.A.; Hermes, J.D. Human cytoplasmic 3-hydroxy-3-methylglutaryl coenzyme A synthase: expression, purification, andcharacterization of recombinant wild-type and cys-129 mutant enzymes (1994), Arch. Biochem. Biophys., 312, 1-13.
[Misra 1995] Misra, I.; Charlier, H.A.; Miziorko, H.M. Avian cytosolic 3-hydroxy-3-methylglutaryl-CoA synthase. Evaluation of the role of cysteines in reaction chemistry (1995), Biochim. Biophys. Acta, 1247, 253-259.
[Montamat 1995] Montamat, F.; Guilloton, M.; Karst, F.; Delrot, S. Isolation and characterization of a cDNA encoding Arabidopsis thaliana 3-hydroxy-3-methylglutaryl-coenzyme A synthase (1995), Gene, 167, 197-201.
[Scharnagl 1995] Scharnagl, H.; März, W.; Schliack, M.; Löser, R.; Gross, W. A novel assay of cytosolic 3-hydroxy-3-methylglutaryl-coenzyme A synthase activity using reversed-phase ion-pair chromatography: demonstration that Lifibrol (K12.148) modulates the enzyme activity (1995), J. Lipid Res., 36, 622-627.
[Misra 1996] Misra, I.; Miziorko, H.M. Evidence for the interaction of avian 3-hydroxy-3-methylglutaryl-CoA synthase H264 with acetoacetyl-CoA (1996), Biochemistry, 35, 9610-9616.
[Cabano 1997] Cabano, J.; Buesa, C.; Hegardt, F.G.; Marrero, P.F. Catalytic properties of recombinant 3-hydroxy-3-methylglutaryl coenzyme A synthase-1 from Blattella germanica (1997), Insect Biochem. Mol. Biol., 27, 499-505.
[Chun 2000a] Chun, K.Y.; Vinarov, D.A.; Miziorko, H.M. 3-Hydroxy-3-methylglutaryl-CoA synthase: Participation of invariant acidic residues in formation of the acetyl-S-enzyme reaction intermediate (2000), Biochemistry, 39, 14670-14681.
[Chun 2000b] Chun, K.Y.; Vinarov, D.A.; Zajicek, J.; Miziorko, H.M. 3-hydroxy-3-methylglutaryl-CoA synthase. A role for glutamate 95 in general acid/base catalysis of C-C bond formation (2000), J. Biol. Chem., 275, 17946-17953.
[Vinarov 2000] Vinarov, D.A.; Miziorko, H.M. 3-Hydroxy-3-methylglutaryl-coenzyme A synthase reaction intermediates: Detection of a covalent tetrahedral adduct by differential isotope shift 13C nuclear magnetic resonance spectroscopy (2000), Biochemistry, 39, 3360-3368.
[Barrero 2001] Barrero, M.J.; Alho, C.S.; Ortiz, J.A.; Hegardt, F.G.; Haro, D.; Marrero, P.F. Low activity of mitochondrial HMG-CoA synthase in liver of starved pigletsis due to low levels of protein despite high mRNA levels (2001), Arch. Biochem. Biophys., 385, 364-371.
[Casals 2001] Casals, N.; Buesa, C.; Marrero, P.F.; Belles, X.; Hegardt, F.G. 3-Hydroxy-3-methylglutaryl coenzyme A synthase-1 of Blattella germanica has structural and functional features of an active retrogene (2001), Insect Biochem. Mol. Biol., 31, 425-433.
[Sutherlin 2002] Sutherlin, A.; Hedl, M.; Sanchez-Neri, B.; Burgner, J.W.; Stauffacher, C.V.; Rodwell, V.W. Enterococcus faecalis 3-hydroxy-3-methylglutaryl coenzyme A synthase, an enzyme of isopentenyl diphosphate biosynthesis (2002), J. Bacteriol., 184, 4065-4070.
[Misra 2003] Misra, I.; Wang, C.Z.; Miziorko, H.M. The influence of conserved aromatic residues in 3-hydroxy-3-methylglutaryl-CoA synthase (2003), J. Biol. Chem., 12, 12.
[Hegardt 1999] Hegardt, F.G. Mitochondrial 3-hydroxy-3-methylglutaryl-CoA synthase: a control enzyme in ketogenesis (1999), Biochem. J., 338, 569-582.
[Nagegowda 2004] Nagegowda, D.A.; Bach, T.J.; Chye, M.L. Brassica juncea 3-hydroxy-3-methylglutaryl (HMG)-CoA synthase 1: expression and characterization of recombinant wild-type and mutant enzymes (2004), Biochem. J., 383, 517-527.
[Madsen 1999] Madsen, L.; Garras, A.; Asins, G.; Serra, D.; Hegardt, F.G.; Berge, R.K. Mitochondrial 3-hydroxy-3-methylglutaryl coenzyme A synthase and carnitine palmitoyltransferase II as potential control sites for ketogenesis during mitochondrion and peroxisome proliferation (1999), Biochem. Pharmacol., 57, 1011-1019.
[Tomoda 2004] Tomoda, H.; Ohbayashi, N.; Morikawa, Y.; Kumagai, H.; Omura, S. Binding site for fungal beta-lactone hymeglusin on cytosolic 3-hydroxy-3-methylglutaryl coenzyme A synthase (2004), Biochim. Biophys. Acta, 1636, 22-28.
[Campobasso 2004] Campobasso, N.; Patel, M.; Wilding, I.E.; Kallender, H.; Rosenberg, M.; Gwynn, M.N. Staphylococcus aureus 3-hydroxy-3-methylglutaryl-CoA synthase: crystal structure and mechanism (2004), J. Biol. Chem., 279, 44883-44888.
[Alex 2000] Alex, D.; Bach, T.J.; Chye, M.L. Expression of Brassica juncea 3-hydroxy-3-methylglutaryl CoA synthase is developmentally regulated and stress-responsive (2000), Plant J., 22, 415-426.
[Sirinupong 2005] Sirinupong, N.; Suwanmanee, P.; Doolittle, R.F.; Suvachitanont, W. Molecular cloning of a new cDNA and expression of 3-hydroxy-3-methylglutaryl-CoA synthase gene from Hevea brasiliensis (2005), Planta, 221, 502-512.
[Nagegowda 2005] Nagegowda, D.A.; Ramalingam, S.; Hemmerlin, A.; Bach, T.J.; Chye, M.L. Brassica juncea HMG-CoA synthase: localization of mRNA and protein (2005), Planta, 221, 844-856.
[Steussy 2005] Steussy, C.N.; Vartia, A.A.; Burgner, J.W.; Sutherlin, A.; Rodwell, V.W.; Stauffacher, C.V. X-ray crystal structures of HMG-CoA synthase from Enterococcus faecalis and a complex with its second substrate/inhibitor acetoacetyl-CoA (2005), Biochemistry, 44, 14256-14267.
[Steussy 2006] Steussy, C.N.; Robison, A.D.; Tetrick, A.M.; Knight, J.T.; Rodwell, V.W.; Stauffacher, C.V.; Sutherlin, A.L. A structural limitation on enzyme activity: the case of HMG-CoA synthase (2006), Biochemistry, 45, 14407-14414.
[Bearfield 2006] Bearfield, J.C.; Keeling, C.I.; Young, S.; Blomquist, G.J.; Tittiger, C. Isolation, endocrine regulation and mRNA distribution of the 3-hydroxy-3-methylglutaryl coenzyme A synthase (HMG-S) gene from the pine engraver, Ips pini (Coleoptera: Scolytidae) (2006), Insect Mol. Biol., 15, 187-195.
[Bode 2006] Bode, H.B.; Ring, M.W.; Schwaer, G.; Kroppenstedt, R.M.; Kaiser, D.; Mueller, R. 3-Hydroxy-3-methylglutaryl-coenzyme A (CoA) synthase is involved in biosynthesis of isovaleryl-CoA in the myxobacterium Myxococcus xanthus during fruiting body formation (2006), J. Bacteriol., 188, 6524-6528.
[Camarero 2006] Camarero, N.; Mascaro, C.; Mayordomo, C.; Vilardell, F.; Haro, D.; Marrero, P.F. Ketogenic HMGCS2 Is a c-Myc target gene expressed in differentiated cells of human colonic epithelium and down-regulated in colon cancer (2006), Mol. Cancer Res., 4, 645-653.
[Pojer 2006] Pojer, F.; Ferrer, J.L.; Richard, S.B.; Nagegowda, D.A.; Chye, M.L.; Bach, T.J.; Noel, J.P. Structural basis for the design of potent and species-specific inhibitors of 3-hydroxy-3-methylglutaryl CoA synthases (2006), Proc. Natl. Acad. Sci. USA, 103, 11491-11496.
[Castro 2007] Castro, J.; Amigo, L.; Miquel, J.F.; Gaelman, C.; Crovari, F.; Raddatz, A.; Zanlungo, S.; Jalil, R.; Rudling, M.; Nervi, F. Increased activity of hepatic microsomal triglyceride transfer protein and bile acid synthesis in gallstone disease (2007), Hepatology, 45, 1261-1266.
[Liu 2008] Liu, M.H.; Li, J.; Shen, P.; Husna, B.; Tai, E.S.; Yong, E.L. A natural polymorphism in peroxisome proliferator-activated receptor-alpha hinge region attenuates transcription due to defective release of nuclear receptor corepressor from chromatin (2008), Mol. Endocrinol., 22, 1078-1092.
[Andrew Skaff 2010] Andrew Skaff, D.; Miziorko, H.M. A visible wavelength spectrophotometric assay suitable for high-throughput screening of 3-hydroxy-3-methylglutaryl-CoA synthase (2010), Anal. Biochem., 396, 96-102.
[Yi 2010] Yi, W.; Fu, P.; Fan, Z.; Aso, H.; Tian, C.; Meng, Y.; Liu, J.; Yamori, Y.; Nara, Y.; Ying, C. Mitochondrial HMG-CoA synthase partially contributes to antioxidant protection in the kidney of stroke-prone spontaneously hypertensive rats (2010), Nutrition, 26, 1176-1180.
[Okamura 2010] Okamura, E.; Tomita, T.; Sawa, R.; Nishiyama, M.; Kuzuyama, T. Unprecedented acetoacetyl-coenzyme A synthesizing enzyme of the thiolase superfamily involved in the mevalonate pathway (2010), Proc. Natl. Acad. Sci. USA, 107, 11265-11270.
[Battilana 2009] Battilana, J.; Costantini, L.; Emanuelli, F.; Sevini, F.; Segala, C.; Moser, S.; Velasco, R.; Versini, G.; Stella Grando, M. The 1-deoxy-D: -xylulose 5-phosphate synthase gene co-localizes with a major QTL affecting monoterpene content in grapevine (2009), Theor. Appl. Genet., 118, 653-669.
[Andringa 2008] Andringa, K.K.; Bajt, M.L.; Jaeschke, H.; Bailey, S.M. Mitochondrial protein thiol modifications in acetaminophen hepatotoxicity: effect on HMG-CoA synthase (2008), Toxicol. Lett., 177, 188-197.
[Skaff 2012] Skaff, D.A.; Ramyar, K.X.; McWhorter, W.J.; Barta, M.L.; Geisbrecht, B.V.; Miziorko, H.M. Biochemical and structural basis for inhibition of Enterococcus faecalis hydroxymethylglutaryl-CoA synthase, mvaS, by hymeglusin (2012), Biochemistry, 51, 4713-4722.
[Shafqat 2010] Shafqat, N.; Turnbull, A.; Zschocke, J.; Oppermann, U.; Yue, W.W. Crystal structures of human HMG-CoA synthase isoforms provide insights into inherited ketogenesis disorders and inhibitor design (2010), J. Mol. Biol., 398, 497-506.
[Puisac 2012] Puisac, B.; Ramos, M.; Arnedo, M.; Menao, S.; Gil-Rodriguez, M.C.; Teresa-Rodrigo, M.E.; Pie, A.; de Karam, J.C.; Wesselink, J.J.; Gimenez, I.; Ramos, F.J.; Casals, N.; Gomez-Puertas, P.; Hegardt, F.G.; Pie, J. Characterization of splice variants of the genes encoding human mitochondrial HMG-CoA lyase and HMG-CoA synthase, the main enzymes of the ketogenesis pathway (2012), Mol. Biol. Rep., 39, 4777-4785.
[Wang 2012] Wang, H.; Nagegowda, D.A.; Rawat, R.; Bouvier-Nave, P.; Guo, D.; Bach, T.J.; Chye, M.L. Overexpression of Brassica juncea wild-type and mutant HMG-CoA synthase 1 in Arabidopsis up-regulates genes in sterol biosynthesis and enhances sterol production and stress tolerance (2012), Plant Biotechnol. J., 10, 31-42.
[Satoh 2013] Satoh, M.; Haruta-Satoh, E.; Yamada, M.; Kado, S.; Nomura, F. Overexpression of hydroxymethylglutaryl CoA synthase 2 and 2,4-dienoyl-CoA reductase in rat pancreas following chronic alcohol consumption (2013), Pancreas, 42, 475-482.
[VanNice 2013] VanNice, J.C.; Skaff, D.A.; Wyckoff, G.J.; Miziorko, H.M. Expression in Haloferax volcanii of 3-hydroxy-3-methylglutaryl coenzyme A synthase facilitates isolation and characterization of the active form of a key enzyme required for polyisoprenoid cell membrane biosynthesis in halophilic archaea (2013), J. Bacteriol., 195, 3854-3862.
[Chang 2015] Chang, J.; Ning, Y.; Xu, F.; Cheng, S.; Li, X. Research advance of 3-hydroxy-3-methylglutaryl-coenzyme A synthase in plant isoprenoid biosynthesis (2015), J. Anim. Plant Sci., 25, 1441-1450.
[Mathews 2014] Mathews, E.S.; Mawdsley, D.J.; Walker, M.; Hines, J.H.; Pozzoli, M.; Appel, B. Mutation of 3-hydroxy-3-methylglutaryl CoA synthase I reveals requirements for isoprenoid and cholesterol synthesis in oligodendrocyte migration arrest, axon wrapping, and myelin gene expression (2014), J. Neurosci., 34, 3402-3412.
[Liu 2014] Liu, Y.; Zhao, Y.; Zhang, M.; Su, P.; Wang, X.; Zhang, X.; Gao, W.; Huang, L. Cloning and characterisation of the gene encoding 3-hydroxy-3-methylglutaryl-CoA synthase in Tripterygium wilfordii (2014), Molecules, 19, 19696-19707.
[Liao 2014a] Liao, P.; Wang, H.; Hemmerlin, A.; Nagegowda, D.A.; Bach, T.J.; Wang, M.; Chye, M.L. Past achievements, current status and future perspectives of studies on 3-hydroxy-3-methylglutaryl-CoA synthase (HMGS) in the mevalonate (MVA) pathway (2014), Plant Cell Rep., 33, 1005-1022.
[Liao 2014b] Liao, P.; Wang, H.; Wang, M.; Hsiao, A.S.; Bach, T.J.; Chye, M.L. Transgenic tobacco overexpressing Brassica juncea HMG-CoA synthase 1 shows increased plant growth, pod size and seed yield (2014), PLoS ONE, 9, e98264.
[Kai 2013] Kai, G.; Li, S.; Wang, W.; Lu, Y.; Wang, J.; Liao, P.; Cui, L. Molecular cloning and expression analysis of a gene encoding 3-hydroxy-3-methylglutaryl-CoA synthase from Camptotheca acuminata (2013), Russ. J. Plant Physiol., 60, 131-138.
[Tachibana 1998] Tachibana, A.; Yano, Y.; Otani, S.; Taniguchi, M. Non-radiochemical 3-hydroxy-3-methylglutaryl-coenzyme a synthase assay by reversed-phase HPLC without using ion-pair reagent (1998), J. Ferment. Bioeng., 86, 523-526 .
[Meng 2018] Meng, X.; Xu, F.; Song, Q.; Ye, J.; Liao, Y.; Zhang, W. Isolation, characterization and functional analysis of a novel 3-hydroxy-3-methylglutaryl-coenzyme A synthase gene (GbHMGS2) from Ginkgo biloba (2018), Acta Physiol. Plant., 40, 72 .
[Wang 2016] Wang, F.; Xiang, H.; Fischer, G.; Liu, Z.; Dupont, M.J.; Hogan, Q.H.; Yu, H. HMG-CoA synthase isoenzymes 1 and 2 localize to satellite glial cells in dorsal root ganglia and are differentially regulated by peripheral nerve injury (2016), Brain Res., 1652, 62-70 .
[Liu 2019] Liu, W.; Zhang, Z.; Zhu, W.; Ren, Z.; Jia, L.; Li, W.; Ma, Z. Evolutionary conservation and divergence of genes encoding 3-hydroxy-3-methylglutaryl coenzyme A synthase in the allotetraploid cotton species Gossypium hirsutum (2019), Cells, 8, 412 .
[Bock 2016] Bock, T.; Kasten, J.; Mueller, R.; Blankenfeldt, W. Crystal structure of the HMG-CoA synthase MvaS from the Gram-negative bacterium Myxococcus xanthus (2016), ChemBioChem, 17, 1257-1262 .
[Tao 2016] Tao, T.; Chen, Q.; Meng, X.; Yan, J.; Xu, F.; Chang, J. Molecular cloning, characterization, and functional analysis of a gene encoding 3-hydroxy-3-methylglutaryl-coenzyme A synthase from Matricaria chamomilla (2016), Genes Genomics, 38, 1179-1187 .
[Zhao 2017] Zhao, L.; Fan, J.; Xia, S.; Pan, Y.; Liu, S.; Qian, G.; Qian, Z.; Kang, H.B.; Arbiser, J.L.; Pollack, B.P.; Kudchadkar, R.R.; Lawson, D.H.; Rossi, M.; Abdel-Wahab, O.; Merghoub, T.; Khoury, H.J.; Khuri, F.R.; Boise, L.H.; Lonial, S.; Chen, F.; Chen, J.; Lin, R. HMG-CoA synthase 1 is a synthetic lethal partner of BRAFV600E in human cancers (2017), J. Biol. Chem., 292, 10142-10152 .
[Liao 2020] Liao, P.; Lung, S.C.; Chan, W.L.; Bach, T.J.; Lo, C.; Chye, M.L. Overexpression of HMG-CoA synthase promotes Arabidopsis root growth and adversely affects glucosinolate biosynthesis (2020), J. Exp. Bot., 71, 272-289 .
[Cheng 2016] Cheng, S.; Wang, X.; Xu, F.; Chen, Q.; Tao, T.; Lei, J.; Zhang, W.; Liao, Y.; Chang, J.; Li, X. Cloning, expression profiling and functional analysis of CnHMGS, a gene encoding 3-hydroxy-3-methylglutaryl coenzyme A synthase from Chamaemelum nobile (2016), Molecules, 21, 316 .
[Uthup 2016] Uthup, T.K.; Rajamani, A.; Ravindran, M.; Saha, T. Molecular evolution and functional characterisation of haplotypes of an important rubber biosynthesis gene in Hevea brasiliensis (2016), Plant Biol., 18, 720-728 .
[Liao 2018] Liao, P.; Chen, X.; Wang, M.; Bach, T.J.; Chye, M.L. Improved fruit alpha-tocopherol, carotenoid, squalene and phytosterol contents through manipulation of Brassica juncea 3-HYDROXY-3-METHYLGLUTARYL-COA SYNTHASE1 in transgenic tomato (2018), Plant Biotechnol. J., 16, 784-796 .
[Voegeli 2018] Voegeli, B.; Engilberge, S.; Girard, E.; Riobe, F.; Maury, O.; Erb, T.J.; Shima, S.; Wagner, T. Archaeal acetoacetyl-CoA thiolase/HMG-CoA synthase complex channels the intermediate via a fused CoA-binding site (2018), Proc. Natl. Acad. Sci. USA, 115, 3380-3385 .
[Wu 2020] Wu, L.; Zhao, Y.; Zhang, Q.; Chen, Y.; Gao, M.; Wang, Y. Overexpression of the 3-hydroxy-3-methylglutaryl-CoA synthase gene LcHMGS effectively increases the yield of monoterpenes and sesquiterpenes (2020), Tree Physiol., 40, 1095-1107 .
[Wu 2018] Wu, C.; Lan, L.; Li, Y.; Nie, Z.; Zeng, R. The relationship between latex metabolism gene expression with rubber yield and related traits in Hevea brasiliensis (2018), BMC Genomics, 19, 897 .